Data on one enzyme class from the literature (BRENDA)
Reaction: Caffeine + ubiquinone + H2O = 1,3,7-trimethylurate + ubiquinol

Natural substrates and products:
- caffeine + ubiquinone + H2O -> 1,3,7-trimethylurate + ubiquinol; Pseudomonas sp. CBB1 [Mohanty 2014]

Substrates and products:
- enzyme is specific for caffeine and theobromine. No activity with xanthine, 3-methylxanthine, 7-methylxanthine, trimethyl uric acid, and 3,7-dimethyl uric acid; Pseudomonas sp. [Yu 2008]
- caffeine + ubiquinone-0 -> trimethyl uric acid + ubiquinol-0 (preferred electron acceptor; product: the oxygen atom in trimethyl uric acid is derived exclusively from water); Pseudomonas sp. [Yu 2008]
- theobromine + ubiquinone-0 -> ? + ubiquinol-0 (46% of the activity with caffeine); Pseudomonas sp. [Yu 2008]
- theophylline + ubiquinone-0 -> ? + ubiquinol-0 (0.6% of the activity with caffeine); Pseudomonas sp. [Yu 2008]

Cofactors:
- enzyme is not NAD(P)+-dependent; Pseudomonas sp. [Yu 2008]
- ubiquinone-0 (preferred electron acceptor); Pseudomonas sp. [Yu 2008]

KM:
- 0.0037 mM for Caffeine (pH 7.5, 35°C); Pseudomonas sp. [Yu 2008]

kcat:
- 0.167 s-1 for Caffeine (pH 7.5, 35°C); Pseudomonas sp. [Yu 2008]

Specific activity:
- 1530 µmol/min/mg (pH 7.5, 35°C); Pseudomonas sp. [Yu 2008]

Subunits:
- trimer (1 * 90000 + 1 * 32000 1 * 20000, alpha, beta, and gamma subunits); Pseudomonas sp. [Mohanty 2012]
- trimer (1 * 90000 + 1 * 40000 + 1 * 20000, SDS-PAGE); Pseudomonas sp. [Yu 2008]

Molecular weight:
- 158000 Da (gel filtration); Pseudomonas sp. [Yu 2008]
- 20000 Da (1 * 90000 + 1 * 40000 + 1 * 20000, SDS-PAGE); Pseudomonas sp. [Yu 2008]
- 20000 Da (gamma subunit); Pseudomonas sp. [Mohanty 2012]
- 32000 Da (beta subunit); Pseudomonas sp. [Mohanty 2012]
- 40000 Da (1 * 90000 + 1 * 40000 + 1 * 20000, SDS-PAGE); Pseudomonas sp. [Yu 2008]
- 90000 Da (1 * 90000 + 1 * 40000 + 1 * 20000, SDS-PAGE); Pseudomonas sp. [Yu 2008]
- 90000 Da (alpha subunit); Pseudomonas sp. [Mohanty 2012]

pH optimum:
- 7; Pseudomonas sp. [Yu 2008]

pH range:
- 6 (52% of maximum activity); Pseudomonas sp. [Yu 2008]
- 8 (47% of maximum activity); Pseudomonas sp. [Yu 2008]

Temperature optimum:
- 66 °C (or above, activity increases linearly from 25 to 66°C, which is the highest temperature allowed by the experimental conditions); Pseudomonas sp. [Yu 2008]

Thermal stability:
- 42 °C (30 min, 77% residual activity); Pseudomonas sp. [Yu 2008]
- 70 °C (30 min, 11% residual activity); Pseudomonas sp. [Yu 2008]

Storage:
- -80°C, 5 mM potassium phosphate buffer pH 7.5, enzyme loses activity after a few days; Pseudomonas sp. [Yu 2008]

Enzyme: EC 1.17.5.2: caffeine dehydrogenase.
Class: Oxidoreductases > Acting on CH or CH2 groups > With a quinone or similar compound as acceptor
Synonyms: caffeine dehydrogenase, Cdh, cdhABC
KEGG pathways: Caffeine metabolism; Microbial metabolism in diverse environments
MetaCyc pathways: caffeine degradation V (bacteria, via trimethylurate)
Protein:
- Pseudomonas sp., Pseudomonas sp. CBB1 [Yu 2008, Mohanty 2012, Mohanty 2014]
Names used:
- caffeine dehydrogenase; Pseudomonas sp. [Mohanty 2012]
- Cdh; Pseudomonas sp., Pseudomonas sp. CBB1 [Mohanty 2012, Mohanty 2014]
- cdhABC; Pseudomonas sp. [Mohanty 2012]

References:
[Yu 2008] Yu, C.L.; Kale, Y.; Gopishetty, S.; Louie, T.M.; Subramanian, M. A novel caffeine dehydrogenase in Pseudomonas sp. strain CBB1 oxidizes caffeine to trimethyluric acid (2008), J. Bacteriol., 190, 772-776.
[Mohanty 2012] Mohanty, S.K.; Yu, C.L.; Das, S.; Louie, T.M.; Gakhar, L.; Subramanian, M. Delineation of the caffeine C-8 oxidation pathway in Pseudomonas sp. strain CBB1 via characterization of a new trimethyluric acid monooxygenase and genes involved in trimethyluric acid metabolism (2012), J. Bacteriol., 194, 3872-3882.
[Mohanty 2014] Mohanty, S.K.; Yu, C.L.; Gopishetty, S.; Subramanian, M. Validation of caffeine dehydrogenase from Pseudomonas sp. strain CBB1 as a suitable enzyme for a rapid caffeine detection and potential diagnostic test (2014), J. Agric. Food Chem., 62, 7939-7946 .